Class: nuclear hormone receptor

Ligands:
Endogenous: 8S-HETE (agonist; pKd 7.0; human; PMID 9113986, 7592593)
Endogenous: LTB4 (agonist; pIC50 7.0; unknown; PMID 8900274, 9171241)
Endogenous: pristanic acid (agonist; pEC50 4.4; human; PMID 11060349)
Approved drug: bezafibrate (agonist; pEC50 4.3; human; PMID 15293980, 11779144)
Approved drug: chiglitazar (agonist; pEC50 5.9; human; PMID 16751799)
Approved drug: ciprofibrate (agonist; pEC50 6.1; human; PMID 22381047)
Approved drug: clofibrate (agonist, selective; pIC50 4.2; human; PMID 9836620, 15293980, 10691680)
Approved drug: elafibranor (agonist; pEC50 7.3; human; PMID 25148456)
Approved drug: fenofibrate (agonist, selective; pEC50 4.5; human; PMID 15293980)
Approved drug: gemfibrozil (agonist, selective; pEC50 4.2; human; PMID 21889235)
Approved drug: saroglitazar (agonist; pEC50 13.2; human; PMID 32339855)
Approved drug: seladelpar (agonist; pEC50 6.0; human; PMID 17524639)
(R)-16 [PMID: 32267688] (agonist; pEC50 6.4; human; PMID 32267688)
AD-5061 (agonist; pIC50 5.6; human; PMID 11095972, 15219816)
AZD4619 (agonist; pEC50 7.1; human)
CP-775146 (agonist, selective; pEC50 7.3; human; PMID 18971326)
DRF 2519 (agonist; pEC50 5.0; human; PMID 15140637)
GW2331 (agonist; pKd 6.8; unknown; PMID 1324435)
GW409544 (agonist; pIC50 8.7; human; PMID 15293980, 11698662)
GW7647 (agonist, selective; pEC50 8.2; human; PMID 10389847, 11354382)
GW9578 (agonist; pEC50 7.3; human; PMID 10389847, 10508427, 11354382)
LY-465608 (agonist; pIC50 6.8; human; PMID 11405642, 15115385)
LY-510929 (agonist; pIC50 7.5; human; PMID 15115385)
LY-518674 (agonist; pIC50 7.6; human; PMID 14613314)
MK-0767 (agonist; pKd 6.8-7.6; human; PMID 15120604, 9836514, 10403814)
N-oleoylethanolamide (agonist, selective; pIC50 6.9; human; PMID 12955147, 15910890)
NS-220 (agonist; pEC50 6.7; human; PMID 14982965)
TZD18 (agonist; pIC50 7.6; human; PMID 14701675)
edaglitazone (agonist; pEC50 6.0; human; PMID 22489042)
eicosatetranoic acid (agonist; pIC50 6.7; unknown; PMID 8384714, 9278144)
farglitazar (agonist; pEC50 6.3; human; PMID 15452359, 10691680)
imiglitazar (agonist; pEC50 7.2; human; PMID 11095972)
lanifibranor (agonist; pEC50 5.8; human; PMID 29446942)
pirinixic acid (agonist, selective; pEC50 5.3; human; PMID 10691680)
pterostilbene (agonist)
ragaglitazar (agonist; pIC50 6.0; human; PMID 12672231)
reglitazar (agonist; pEC50 5.7; human; PMID 9932726)
GW6471 (antagonist, selective; pIC50 6.6; human; PMID 11845213)
MK-886 (antagonist, selective; pIC50 6.0; mouse; PMID 11139388)

Target: Peroxisome proliferator-activated receptor-α
Family: 1C. Peroxisome proliferator-activated receptors
Genes: human PPARA; mouse Ppara; rat Ppara